A biosynthetic gene cluster
Organism: Streptomyces sp. Tu6071 (NCBI taxon 355249)
Biosynthetic class: terpene, Diterpene (prenyltransferases plaT3; synthases plaT1, plaT2, plaT4, plaT5, plaT6); saccharide, hybrid/tailoring (glycosyltransferase plaA6 (evidence: Knock-out construct); sugar subcluster plaA1, plaA2, plaA3, plaA4, plaA5, plaA7, plaA8)
Locus: DQ230532.1. Evidence linking the locus to the compound: Knock-out studies; Heterologous expression
Annotation: completeness complete, quality questionable.

Genes, in cluster order
plaR1 (ABB69733.1; 265 aa, - strand): PlaR1. role: regulation (shown by knock-out)
plaR2 (ABB69734.1; 200 aa, - strand): PlaR2. role: regulation (shown by knock-out)
plaA1 (ABB69735.1; 434 aa, + strand): PlaA1. predicted role: biosynthetic, additional; domains DegT_DnrJ_EryC1
plaA2 (ABB69736.1; 463 aa, + strand): PlaA2
plaA3 (ABB69737.1; 323 aa, - strand): PlaA3. predicted role: biosynthetic, additional; domain order NAD_binding_4
plaA4 (ABB69738.1; 301 aa, - strand): PlaA4. predicted role: biosynthetic, additional; domains NTP_transf_3
plaM1 (ABB69739.1; 303 aa, - strand): PlaM1. role: tailoring (shown by knock-out)
plaP6 (ABB69740.1; 321 aa, - strand): PlaP6. predicted role: biosynthetic, additional; domains PF00561, Abhydrolase_6
plaO1 (ABB69741.1; 288 aa, - strand): PlaO1. role: tailoring (shown by knock-out; activity assay); domain order TauD
plaT1 (ABB69742.1; 449 aa, - strand): PlaT1. predicted role: biosynthetic, additional
plaT2 (ABB69743.1; 571 aa, - strand): PlaT2. predicted role: biosynthetic; domains terpene_cyclase
plaT3 (ABB69744.1; 337 aa, - strand): PlaT3
plaH (ABB69745.1; 294 aa, - strand): PlaH
plaO2 (ABB69746.1; 397 aa, - strand): PlaO2. predicted role: biosynthetic, additional; domains p450
plaM2 (ABB69747.1; 281 aa, + strand): PlaM2. predicted role: biosynthetic, additional
PlaO3 (ABB69748.1; 401 aa, + strand): PlaO3. predicted role: biosynthetic, additional; domains p450
plaP1 (ABB69749.1; 96 aa, + strand): PlaP1. predicted role: biosynthetic, additional; domain order PP-binding
plaP2 (ABB69750.1; 355 aa, + strand): PlaP2. predicted role: biosynthetic; domains ksIII
plaP3 (ABB69751.1; 377 aa, + strand): PlaP3. predicted role: biosynthetic, additional; domains Acyl-CoA_dh_N, Acyl-CoA_dh_M, Acyl-CoA_dh_1
plaP4 (ABB69752.1; 594 aa, + strand): PlaP4. predicted role: biosynthetic, additional; domain order AMP-binding
plaP5 (ABB69753.1; 568 aa, + strand): PlaP5. predicted role: other
plaT4 (ABB69754.1; 359 aa, + strand): PlaT4. predicted role: biosynthetic, additional
plaT5 (ABB69755.1; 386 aa, + strand): PlaT5
plaT6 (ABB69756.1; 593 aa, + strand): PlaT6. predicted role: biosynthetic, additional; domains DXP_synthase_N, TPP_enzyme_C
plaU (ABB69757.1; 244 aa, + strand): PlaU. predicted role: biosynthetic, additional; domain order PKS_KR
plaV (ABB69758.1; 484 aa, - strand): 3-O-acetyl transferase. role: tailoring (shown by knock-out)
plaO4 (ABB69759.1; 391 aa, - strand): PlaO4. role: tailoring (shown by knock-out); domains p450
plaA5 (ABB69760.1; 335 aa, + strand): PlaA5. predicted role: biosynthetic, additional
plaA6 (ABB69761.1; 396 aa, + strand): PlaA6. role: tailoring (shown by knock-out); domains MGT
plaA7 (ABB69762.1; 311 aa, - strand): PlaA7. predicted role: biosynthetic, additional; domain order NAD_binding_4
plaA8 (ABB69763.1; 191 aa, - strand): PlaA8. predicted role: biosynthetic, additional; domains dTDP_sugar_isom
plaO5 (ABB69764.1; 409 aa, + strand): PlaO5. role: tailoring (shown by knock-out; activity assay); domains p450
plaM3 (ABB69765.1; 270 aa, + strand): PlaM3
plaR3 (ABB69766.1; 119 aa, - strand): PlaR3. role: regulation (shown by knock-out)
plaZ (ABB69767.1; 237 aa, + strand): PlaZ. predicted role: biosynthetic, additional

References: PMID 16632249, PMID 18157854, PMID 20540056, PMID 21179045, PMID 21685164, PMID 24861595

This cluster makes phenalinolactone A (MIBiG BGC0000654).

Compounds
phenalinolactone A: C38H53NO12, 715.3568 Da; SMILES [H][C@]12CC[C@@]3(C)[C@H](C4=C(O)C(=O)OC4O)C(C)=CC[C@@]3([H])[C@]1(C)[C@@H](O)C[C@@H](OC(C)=O)C2(CO[C@H]1CC[C@@H](OC)[C@H](C)O1)COC(=O)C1=CC=C(C)N1; bioactivity: antibacterial; database ids npatlas:NPA016342, chemspider:28288564